DUSP4 (Homo sapiens): relations recorded in HumanCyc
Pathway Commons derived these pairs by rule from the database's reactions. Any PMIDs belong to those reactions, and may not test the pair.

DUSP4 catalyses a step that precedes the step catalysed by GALNT1 [PMID 7592619, 8690719]; GALNT10; GALNT11; GALNT12; GALNT13; GALNT14; GALNT15; GALNT16; GALNT17; GALNT18; GALNT2; GALNT3; GALNT4; GALNT5; GALNT6; GALNT7; GALNT8; GALNT9; GALNTL6; OGT [PMID 2137449]; SELENOO [PMID 30270044]; TPST1 [PMID 9501187]; TPST2.